Text mining of the figure suggests these Homo sapiens genes: FADD, RIPK3, APAF1, CASP9, CASP8, CASP10, CASP7, CASP3, CASP1, CASP4

Caption: Regulated Cell Death Pathways. The schematics illustrate the involvement of cysteine proteases in most regulated cell death pathways, with the exception of NETosis, which requires the serine protease neutrophil elastase. Different sets of caspases are important for either apoptotic or pyroptotic cell death. In addition to its role in initiating the extrinsic pathway of apoptosis, caspase-8 regulates necroptosis by forming a complex with the pseudocaspase FLIP. Although the story is still quite murky in humans, regulated necrosis has been shown in C. elegans to depend on calpains and lysosomal cathepsins.
Paper: Protease Signaling in Animal and Plant Regulated Cell Death. Guy S. Salvesen, et al. FEBS J. ;283(14):2577-2598. PMC5606204, F4
Pathway figure: Regulated Cell Death Pathways
